Organism: Aspergillus fumigatus Af293
EC: 3.4.24.-
Specific function: Secreted metalloproteinase that allows assimilation of proteinaceous substrates and probably acts as a virulence factor (By similarity). Catalyzes the hydrolysis of elastin (PubMed:7927676, PubMed:8188335). Hydrolyzes azocasein, synthetic fluorigenic substrate Abz-Ala-Ala-Phe-Phe-pNA, and His-Leu, Ala-Leu, Tyr-Leu, Gly-Phe, and Phe-Phe peptide bonds in the B chain of insulin (PubMed:8188335).
Domains: FTP (PF07504), Peptidase_M36 (PF02128)

Associated metabolites
Elastin

Gene Ontology
Biological process: pathogenesis
Cellular component: extracellular space
Molecular function: metalloendopeptidase activity; zinc ion binding

References
PMID 16372009, PMID 19564390, PMID 19564385, PMID 7715453, PMID 7927676, PMID 8188335, PMID 9482698, PMID 24100314

Protein: Extracellular metalloproteinase mep (gene MEP, UniProt P46075, HMDBP13393); also called AfuMep, Allergen Asp f 5, Elastinolytic metalloproteinase mep, Fungalysin mep